Equation: S-(5-deoxy-D-ribos-5-yl)-L-homocysteine = (S)-4,5-dihydroxypentane-2,3-dione + L-homocysteine
Participants:
- S-(5-deoxy-D-ribos-5-yl)-L-homocysteine [S-(5-deoxy-D-ribos-5-yl)-L-homocysteine zwitterion]: CHEBI:58195; formula C9H17NO6S, charge 0; SMILES [NH3+][C@@H](CCSC[C@H]1OC(O)[C@H](O)[C@@H]1O)C(=O)[O-]
- (S)-4,5-dihydroxypentane-2,3-dione: CHEBI:29484; formula C5H8O4, charge 0; SMILES CC(=O)C(=O)[C@@H](O)CO
- L-homocysteine [L-homocysteine zwitterion]: CHEBI:58199; formula C4H9NO2S, charge 0; SMILES [NH3+][C@@H](CCS)C(=O)[O-]
Reaction SMILES (left to right): [NH3+][C@@H](CCSC[C@H]1OC(O)[C@H](O)[C@@H]1O)C(=O)[O-]>>CC(=O)C(=O)[C@@H](O)CO.[NH3+][C@@H](CCS)C(=O)[O-]
Status: approved, chemically balanced.

Enzymes curated in Swiss-Prot (288 proteins, 287 organisms):
- Actinobacillus pleuropneumoniae serotype 3 (strain JL03): luxS (B0BQF0; by sequence model)
- Actinobacillus pleuropneumoniae serotype 5b (strain L20): luxS (A3N1L8; by sequence model)
- Actinobacillus pleuropneumoniae serotype 7 (strain AP76): luxS (B3H1Y9; by sequence model)
- Actinobacillus succinogenes (strain ATCC 55618 / DSM 22257 / CCUG 43843 / 130Z): luxS (A6VM61; by sequence model)
- Aeromonas hydrophila subsp. hydrophila (strain ATCC 7966 / DSM 30187 / BCRC 13018 / CCUG 14551 / JCM 1027 / KCTC 2358 / NCIMB 9240 / NCTC 8049): luxS (A0KG57; by sequence model)
- Aeromonas salmonicida (strain A449): luxS (A4SIY8; by sequence model)
- Aliarcobacter butzleri (strain RM4018) (Arcobacter butzleri): luxS (A8ER22; by sequence model)
- Aliivibrio fischeri (strain MJ11) (Vibrio fischeri): luxS (B5FAE1; by sequence model)
- Aliivibrio salmonicida (strain LFI1238) (Vibrio salmonicida (strain LFI1238)): luxS (B6EGB5; by sequence model)
- Bacillus anthracis: luxS (Q81KF3; by sequence model)
- Bacillus anthracis (strain A0248): luxS (C3PCE7; by sequence model)
- Bacillus anthracis (strain CDC 684 / NRRL 3495): luxS (C3LB27; by sequence model)
- Bacillus cereus (strain 03BB102): luxS (C1EW66; by sequence model)
- Bacillus cereus (strain AH187): luxS (B7HTQ2; by sequence model)
- Bacillus cereus (strain AH820): luxS (B7JT57; by sequence model)
- Bacillus cereus (strain ATCC 10987 / NRS 248): luxS (Q72YS4; by sequence model)
- Bacillus cereus (strain ATCC 14579 / DSM 31 / CCUG 7414 / JCM 2152 / NBRC 15305 / NCIMB 9373 / NCTC 2599 / NRRL B-3711): luxS (Q816N5; by sequence model)
- Bacillus cereus (strain B4264): luxS (B7H9G6; by sequence model)
- Bacillus cereus (strain G9842): luxS (B7ILV4; by sequence model)
- Bacillus cereus (strain Q1): luxS (B9J289; by sequence model)
- Bacillus cereus (strain ZK / E33L): luxS (Q632P8; by sequence model)
- Bacillus cytotoxicus (strain DSM 22905 / CIP 110041 / 391-98 / NVH 391-98): luxS (A7GU63; by sequence model)
- Bacillus licheniformis (strain ATCC 14580 / DSM 13 / JCM 2505 / CCUG 7422 / NBRC 12200 / NCIMB 9375 / NCTC 10341 / NRRL NRS-1264 / Gibson 46): luxS (Q65FU5; by sequence model)
- Bacillus mycoides (strain KBAB4) (Bacillus weihenstephanensis): luxS (A9VLF6; by sequence model)
- Bacillus pumilus (strain SAFR-032): luxS (A8FGJ6; by sequence model)
- Bacillus subtilis (strain 168): luxS (O34667)
- Bacillus thuringiensis (strain Al Hakam): luxS (A0RK18; by sequence model)
- Bacillus thuringiensis subsp. konkukian (strain 97-27): luxS (Q6HC89; by sequence model)
- Bacillus velezensis (strain DSM 23117 / BGSC 10A6 / LMG 26770 / FZB42) (Bacillus amyloliquefaciens subsp. plantarum): luxS (A7Z800; by sequence model)
- Bifidobacterium adolescentis (strain ATCC 15703 / DSM 20083 / NCTC 11814 / E194a): luxS (A1A0P1; by sequence model)
- Bifidobacterium longum (strain DJO10A): luxS (B3DT87; by sequence model)
- Bifidobacterium longum (strain NCC 2705): luxS (Q8G568; by sequence model)
- Bifidobacterium longum subsp. infantis (strain ATCC 15697 / DSM 20088 / JCM 1222 / NCTC 11817 / S12): luxS (B7GUC1; by sequence model)
- Borrelia garinii subsp. bavariensis (strain ATCC BAA-2496 / DSM 23469 / PBi) (Borreliella bavariensis): luxS (Q661P2; by sequence model)
- Borreliella afzelii (strain PKo) (Borrelia afzelii): luxS (Q0SND6; by sequence model)
- Borreliella burgdorferi (strain ATCC 35210 / DSM 4680 / CIP 102532 / B31) (Borrelia burgdorferi): luxS (O50164)
- Borreliella burgdorferi (strain ZS7) (Borrelia burgdorferi): luxS (B7J1U9; by sequence model)
- Campylobacter concisus (strain 13826): luxS (A7ZGE2; by sequence model)
- Campylobacter curvus (strain 525.92): luxS (A7GWQ0; by sequence model)
- Campylobacter fetus subsp. fetus (strain 82-40): luxS (A0RM88; by sequence model)
- Campylobacter hominis (strain ATCC BAA-381 / DSM 21671 / CCUG 45161 / LMG 19568 / NCTC 13146 / CH001A): luxS (A7I0U3; by sequence model)
- Campylobacter jejuni (strain RM1221): luxS (Q5HTR6; by sequence model)
- Campylobacter jejuni subsp. doylei (strain ATCC BAA-1458 / RM4099 / 269.97): luxS (A7H2H9; by sequence model)
- Campylobacter jejuni subsp. jejuni serotype O:2 (strain ATCC 700819 / NCTC 11168): luxS (Q9PN97; by sequence model)
- Campylobacter jejuni subsp. jejuni serotype O:23/36 (strain 81-176): luxS (Q3I354; by sequence model)
- Campylobacter jejuni subsp. jejuni serotype O:6 (strain 81116 / NCTC 11828): luxS (A8FMQ4; by sequence model)
- Chromohalobacter israelensis (strain ATCC BAA-138 / DSM 3043 / CIP 106854 / NCIMB 13768 / 1H11) (Chromohalobacter salexigens): luxS (Q1QVV8; by sequence model)
- Citrobacter koseri (strain ATCC BAA-895 / CDC 4225-83 / SGSC4696): luxS (A8ANP5; by sequence model)
- Clostridioides difficile (strain 630) (Peptoclostridium difficile): luxS (Q181K1; by sequence model)
- Clostridium acetobutylicum (strain ATCC 824 / DSM 792 / JCM 1419 / IAM 19013 / LMG 5710 / NBRC 13948 / NRRL B-527 / VKM B-1787 / 2291 / W): luxS (Q97F13)
- Clostridium beijerinckii (strain ATCC 51743 / NCIMB 8052) (Clostridium acetobutylicum): luxS (A6LST9; by sequence model)
- Clostridium botulinum (strain Alaska E43 / Type E3): luxS (B2UWX8; by sequence model)
- Clostridium perfringens (strain 13 / Type A): luxS (Q9XDU6)
- Clostridium perfringens (strain ATCC 13124 / DSM 756 / JCM 1290 / NCIMB 6125 / NCTC 8237 / Type A): luxS (Q0TUQ5; by sequence model)
- Clostridium perfringens (strain SM101 / Type A): luxS (Q0SWJ6; by sequence model)
- Cronobacter sakazakii (strain ATCC BAA-894) (Enterobacter sakazakii): luxS (A7MJ28; by sequence model)
- Cutibacterium acnes (strain DSM 16379 / KPA171202) (Propionibacterium acnes): luxS (Q6AAL4; by sequence model)
- Deinococcus deserti (strain DSM 17065 / CIP 109153 / LMG 22923 / VCD115): luxS (C1CYB4; by sequence model)
- Deinococcus geothermalis (strain DSM 11300 / CIP 105573 / AG-3a): luxS (Q1IW42; by sequence model)
- Deinococcus radiodurans (strain ATCC 13939 / DSM 20539 / JCM 16871 / CCUG 27074 / LMG 4051 / NBRC 15346 / NCIMB 9279 / VKM B-1422 / R1): luxS (Q9RRU8; by sequence model)
- Desulfotalea psychrophila (strain LSv54 / DSM 12343): luxS (Q6AQW6; by sequence model)
- Dichelobacter nodosus (strain VCS1703A): luxS (A5EVY3; by sequence model)
- Edwardsiella ictaluri (strain 93-146): luxS (C5BGG6; by sequence model)
- Enterobacter sp. (strain 638): luxS (A4WDQ1; by sequence model)
- Enterococcus faecalis (strain ATCC 700802 / V583): luxS (Q836D3; by sequence model)
- Escherichia coli (strain 55989 / EAEC): luxS (B7LEA1; by sequence model)
- Escherichia coli (strain ATCC 8739 / DSM 1576 / NBRC 3972 / NCIMB 8545 / WDCM 00012 / Crooks): luxS (B1IUY7; by sequence model)
- Escherichia coli (strain K12 / DH10B): luxS (B1XCM0; by sequence model)
- Escherichia coli (strain K12 / MC4100 / BW2952): luxS (C4ZYT7; by sequence model)
- Escherichia coli (strain K12): luxS (P45578)
- Escherichia coli (strain SE11): luxS (B6I678; by sequence model)
- Escherichia coli (strain SMS-3-5 / SECEC): luxS (B1LPG2; by sequence model)
- Escherichia coli (strain UTI89 / UPEC): luxS (Q1R809; by sequence model)
- Escherichia coli O127:H6 (strain E2348/69 / EPEC): luxS (B7UHB0; by sequence model)
- Escherichia coli O139:H28 (strain E24377A / ETEC): luxS (A7ZQC0; by sequence model)
- Escherichia coli O157:H7: luxS (Q8X902; by sequence model)
- Escherichia coli O157:H7 (strain EC4115 / EHEC): luxS (B5Z2A2; by sequence model)
- Escherichia coli O17:K52:H18 (strain UMN026 / ExPEC): luxS (B7N6S2; by sequence model)
- Escherichia coli O1:K1 / APEC: luxS (A1AEN2; by sequence model)
- Escherichia coli O45:K1 (strain S88 / ExPEC): luxS (B7MKG1; by sequence model)
- Escherichia coli O6:H1 (strain CFT073 / ATCC 700928 / UPEC): luxS (Q8FEP8; by sequence model)
- Escherichia coli O6:K15:H31 (strain 536 / UPEC): luxS (Q0TEI8; by sequence model)
- Escherichia coli O7:K1 (strain IAI39 / ExPEC): luxS (B7NSH2; by sequence model)
- Escherichia coli O8 (strain IAI1): luxS (B7M9C9; by sequence model)
- Escherichia coli O81 (strain ED1a): luxS (B7MYZ0; by sequence model)
- Escherichia coli O9:H4 (strain HS): luxS (A8A3G9; by sequence model)
- Escherichia fergusonii (strain ATCC 35469 / DSM 13698 / CCUG 18766 / IAM 14443 / JCM 21226 / LMG 7866 / NBRC 102419 / NCTC 12128 / CDC 0568-73): luxS (B7LVZ2; by sequence model)
- Exiguobacterium artemiae (strain DSM 17290 / CCUG 55495 / CIP 109462 / JCM 13490 / 255-15) (Exiguobacterium sibiricum): luxS (B1YKZ3; by sequence model)
- Finegoldia magna (strain ATCC 29328 / DSM 20472 / WAL 2508) (Peptostreptococcus magnus): luxS (B0S194; by sequence model)
- Geobacillus kaustophilus (strain HTA426): luxS (Q5KVY8; by sequence model)
- Geobacillus sp. (strain WCH70): luxS (C5D6T8; by sequence model)
- Geobacillus thermodenitrificans (strain NG80-2): luxS (A4IS03; by sequence model)
- Glaesserella parasuis serovar 5 (strain SH0165) (Haemophilus parasuis): luxS (B8F365; by sequence model)
- Haemophilus ducreyi (strain 35000HP / ATCC 700724): luxS (Q7VNV8; by sequence model)
- Haemophilus influenzae (strain 86-028NP): luxS (Q4QN52; by sequence model)
- Haemophilus influenzae (strain ATCC 51907 / DSM 11121 / KW20 / Rd): luxS (P44007)
- Haemophilus influenzae (strain PittEE): luxS (A5U9Z9; by sequence model)
- Haemophilus influenzae (strain PittGG): luxS (A5UH01; by sequence model)
- Halalkalibacterium halodurans (strain ATCC BAA-125 / DSM 18197 / FERM 7344 / JCM 9153 / C-125) (Bacillus halodurans): luxS (Q9K7K8; by sequence model)
- Halobacillus halophilus (strain ATCC 35676 / DSM 2266 / JCM 20832 / KCTC 3685 / LMG 17431 / NBRC 102448 / NCIMB 2269) (Sporosarcina halophila): luxS (I0JJR3)
- Helicobacter acinonychis (strain Sheeba): luxS (Q17VY9; by sequence model)
- Helicobacter hepaticus (strain ATCC 51449 / 3B1): luxS (Q7VJR7; by sequence model)
- Helicobacter pylori (strain ATCC 700392 / 26695) (Campylobacter pylori): luxS (O24931)
- Helicobacter pylori (strain DSM 105292 / G27): luxS (B5Z9N6; by sequence model)
- Helicobacter pylori (strain HPAG1): luxS (Q1CV50; by sequence model)
- Helicobacter pylori (strain J99 / ATCC 700824) (Campylobacter pylori J99): luxS (Q9ZMW8)
- Helicobacter pylori (strain P12): luxS (B6JPK6; by sequence model)
- Helicobacter pylori (strain Shi470): luxS (B2URT5; by sequence model)
- Histophilus somni (strain 129Pt) (Haemophilus somnus): luxS (Q0I202; by sequence model)
- Histophilus somni (strain 2336) (Haemophilus somnus): luxS (B0UVD9; by sequence model)
- Hydrogenovibrio crunogenus (strain DSM 25203 / XCL-2) (Thiomicrospira crunogena): luxS (Q31DQ6; by sequence model)
- Klebsiella variicola (strain 342) (Klebsiella pneumoniae): luxS (B5XVC4; by sequence model)
- Lacticaseibacillus casei (strain BL23) (Lactobacillus casei): luxS (B3WC53; by sequence model)
- Lacticaseibacillus paracasei (strain ATCC 334 / BCRC 17002 / CCUG 31169 / CIP 107868 / KCTC 3260 / NRRL B-441) (Lactobacillus paracasei): luxS (Q03B21; by sequence model)
- Lactiplantibacillus plantarum (strain ATCC BAA-793 / NCIMB 8826 / WCFS1) (Lactobacillus plantarum): luxS (Q88YI6; by sequence model)
- Lactobacillus acidophilus (strain ATCC 700396 / NCK56 / N2 / NCFM): luxS (Q5FK48; by sequence model)
- Lactobacillus delbrueckii subsp. bulgaricus (strain ATCC 11842 / DSM 20081 / BCRC 10696 / JCM 1002 / NBRC 13953 / NCIMB 11778 / NCTC 12712 / WDCM 00102 / Lb 14): luxS (Q1GC51; by sequence model)
- Lactobacillus delbrueckii subsp. bulgaricus (strain ATCC BAA-365 / Lb-18): luxS2 (Q049W0; by sequence model); luxS1 (Q04CP9; by sequence model)
- Lactobacillus gasseri (strain ATCC 33323 / DSM 20243 / BCRC 14619 / CIP 102991 / JCM 1131 / KCTC 3163 / NCIMB 11718 / NCTC 13722 / AM63): luxS (Q041B8; by sequence model)
- Lactobacillus helveticus (strain DPC 4571): luxS (A8YXQ1; by sequence model)
- Lactobacillus johnsonii (strain CNCM I-12250 / La1 / NCC 533): luxS (Q74HV0; by sequence model)
- Lactococcus lactis subsp. cremoris (strain MG1363): luxS (A2RHY8; by sequence model)
- Lactococcus lactis subsp. cremoris (strain SK11): luxS (Q032J0; by sequence model)
- Lactococcus lactis subsp. lactis (strain IL1403) (Streptococcus lactis): luxS (Q9CIU0)
- Leuconostoc citreum (strain KM20): luxS (B1MVP6; by sequence model)
- Leuconostoc mesenteroides subsp. mesenteroides (strain ATCC 8293 / DSM 20343 / BCRC 11652 / CCM 1803 / JCM 6124 / NCDO 523 / NBRC 100496 / NCIMB 8023 / NCTC 12954 / NRRL B-1118 / 37Y): luxS (Q03V83; by sequence model)
- Levilactobacillus brevis (strain ATCC 367 / BCRC 12310 / CIP 105137 / JCM 1170 / LMG 11437 / NCIMB 947 / NCTC 947) (Lactobacillus brevis): luxS (Q03TG6; by sequence model)
- Ligilactobacillus salivarius (strain UCC118) (Lactobacillus salivarius): luxS (Q1WT73; by sequence model)
- Limosilactobacillus fermentum (strain NBRC 3956 / LMG 18251) (Lactobacillus fermentum): luxS (B2GE54; by sequence model)
- Limosilactobacillus reuteri (Lactobacillus reuteri): luxS (Q5QHW1; by sequence model)
- Limosilactobacillus reuteri (strain DSM 20016) (Lactobacillus reuteri): luxS (A5VLV3; by sequence model)
- Limosilactobacillus reuteri subsp. reuteri (strain JCM 1112) (Lactobacillus reuteri): luxS (B2G970; by sequence model)
- Listeria innocua serovar 6a (strain ATCC BAA-680 / CLIP 11262): luxS (Q92C64; by sequence model)
- Listeria monocytogenes serotype 4a (strain HCC23): luxS (B8DG43; by sequence model)
- Listeria monocytogenes serotype 4b (strain CLIP80459): luxS (C1L2J6; by sequence model)
- Listeria monocytogenes serotype 4b (strain F2365): luxS (Q720D3; by sequence model)
- Listeria monocytogenes serovar 1/2a (strain ATCC BAA-679 / EGD-e): luxS (Q8Y7I9; by sequence model)
- Listeria welshimeri serovar 6b (strain ATCC 35897 / DSM 20650 / CCUG 15529 / CIP 8149 / NCTC 11857 / SLCC 5334 / V8): luxS (A0AI91; by sequence model)
- Macrococcoides caseolyticum (strain JCSC5402) (Macrococcus caseolyticus): luxS (B9E8I0; by sequence model)
- Mannheimia succiniciproducens (strain KCTC 0769BP / MBEL55E): luxS (Q65VI4; by sequence model)
- Maridesulfovibrio salexigens (strain ATCC 14822 / DSM 2638 / NCIMB 8403 / VKM B-1763) (Desulfovibrio salexigens): luxS (C6BU86; by sequence model)
- Marinomonas sp. (strain MWYL1): luxS (A6VUX4; by sequence model)
- Neisseria gonorrhoeae (strain ATCC 700825 / FA 1090): luxS (Q5F534; by sequence model)
- Neisseria gonorrhoeae (strain NCCP11945): luxS (B4RRB0; by sequence model)
- Neisseria meningitidis serogroup A / serotype 4A (strain DSM 15465 / Z2491): luxS (Q9JWB0; by sequence model)
- Neisseria meningitidis serogroup B (strain ATCC BAA-335 / MC58): luxS (Q9JXL8; by sequence model)
- Neisseria meningitidis serogroup C (strain 053442): luxS (A9M0P7; by sequence model)
- Neisseria meningitidis serogroup C / serotype 2a (strain ATCC 700532 / DSM 15464 / FAM18): luxS (A1KW60; by sequence model)
- Oceanobacillus iheyensis (strain DSM 14371 / CIP 107618 / JCM 11309 / KCTC 3954 / HTE831): luxS (Q8CUK0; by sequence model)
- Oenococcus oeni (strain ATCC BAA-331 / PSU-1): luxS (Q04DQ5; by sequence model)
- Pasteurella multocida (strain Pm70): luxS (P57901)
- Pectobacterium atrosepticum (strain SCRI 1043 / ATCC BAA-672) (Erwinia carotovora subsp. atroseptica): luxS (Q6D1T5; by sequence model)
- Pectobacterium carotovorum subsp. carotovorum (strain PC1): luxS (C6DCQ4; by sequence model)
- Pediococcus pentosaceus (strain ATCC 25745 / CCUG 21536 / LMG 10740 / 183-1w): luxS (Q03DR3; by sequence model)
- Phocaeicola vulgatus (strain ATCC 8482 / DSM 1447 / JCM 5826 / CCUG 4940 / NBRC 14291 / NCTC 11154) (Bacteroides vulgatus): luxS (A6KYS6; by sequence model)
- Photobacterium profundum (strain SS9): luxS (Q6LMV3; by sequence model)
- Photorhabdus laumondii subsp. laumondii (strain DSM 15139 / CIP 105565 / TT01) (Photorhabdus luminescens subsp. laumondii): luxS (Q8KM01; by sequence model)
- Porphyromonas gingivalis (strain ATCC 33277 / DSM 20709 / CIP 103683 / JCM 12257 / NCTC 11834 / 2561): luxS (B2RKU8; by sequence model)
- Porphyromonas gingivalis (strain ATCC BAA-308 / W83): luxS (Q7MWT9; by sequence model)
- Proteus mirabilis: luxS (Q93LC7; by sequence model)
- Proteus mirabilis (strain HI4320): luxS (B4EUW0; by sequence model)
- Psychromonas ingrahamii (strain DSM 17664 / CCUG 51855 / 37): luxS (A1SZZ2; by sequence model)
- Salmonella agona (strain SL483): luxS (B5F345; by sequence model)
- Salmonella arizonae (strain ATCC BAA-731 / CDC346-86 / RSK2980): luxS (A9MFZ6; by sequence model)
- Salmonella choleraesuis (strain SC-B67): luxS (Q57KV4; by sequence model)
- Salmonella dublin (strain CT_02021853): luxS (B5FSX3; by sequence model)
- Salmonella enteritidis PT4 (strain P125109): luxS (B5QV71; by sequence model)
- Salmonella gallinarum (strain 287/91 / NCTC 13346): luxS (B5RDE7; by sequence model)
- Salmonella heidelberg (strain SL476): luxS (B4TF05; by sequence model)
- Salmonella newport (strain SL254): luxS (B4T393; by sequence model)
- Salmonella paratyphi A (strain AKU_12601): luxS (B5BEN0; by sequence model)
- Salmonella paratyphi A (strain ATCC 9150 / SARB42): luxS (Q5PF11; by sequence model)
- Salmonella paratyphi C (strain RKS4594): luxS (C0PWL6; by sequence model)
- Salmonella schwarzengrund (strain CVM19633): luxS (B4TSZ9; by sequence model)
- Salmonella typhi: luxS (Q8Z4D7; by sequence model)
- Salmonella typhimurium (strain LT2 / SGSC1412 / ATCC 700720): luxS (Q9L4T0)
- Serratia marcescens: luxS (Q684Q1)
- Serratia proteamaculans (strain 568): luxS (A8GA14; by sequence model)
- Shewanella amazonensis (strain ATCC BAA-1098 / SB2B): luxS (A1S8N7; by sequence model)
- Shewanella baltica (strain OS155 / ATCC BAA-1091): luxS (A3D134; by sequence model)
- Shewanella baltica (strain OS185): luxS (A6WRX8; by sequence model)
- Shewanella baltica (strain OS195): luxS (A9L0U6; by sequence model)
- Shewanella baltica (strain OS223): luxS (B8EC51; by sequence model)
- Shewanella denitrificans (strain OS217 / ATCC BAA-1090 / DSM 15013): luxS (Q12QK7; by sequence model)
- Shewanella frigidimarina (strain NCIMB 400): luxS (Q086L5; by sequence model)
- Shewanella halifaxensis (strain HAW-EB4): luxS (B0TR04; by sequence model)
- Shewanella loihica (strain ATCC BAA-1088 / PV-4): luxS (A3QH00; by sequence model)
- Shewanella oneidensis (strain ATCC 700550 / JCM 31522 / CIP 106686 / LMG 19005 / NCIMB 14063 / MR-1): luxS (Q8EHW1; by sequence model)
- Shewanella pealeana (strain ATCC 700345 / ANG-SQ1): luxS (A8H783; by sequence model)
- Shewanella piezotolerans (strain WP3 / JCM 13877): luxS (B8CKC3; by sequence model)
- Shewanella putrefaciens (strain CN-32 / ATCC BAA-453): luxS (A4Y3Y4; by sequence model)
- Shewanella sediminis (strain HAW-EB3): luxS (A8FYW3; by sequence model)
- Shewanella sp. (strain ANA-3): luxS (A0KTQ2; by sequence model)
- Shewanella sp. (strain MR-4): luxS (Q0HLQ3; by sequence model)
- Shewanella sp. (strain MR-7): luxS (Q0HY34; by sequence model)
- Shewanella sp. (strain W3-18-1): luxS (A1RN08; by sequence model)
- Shewanella woodyi (strain ATCC 51908 / MS32): luxS (B1KD47; by sequence model)
- Shigella boydii serotype 18 (strain CDC 3083-94 / BS512): luxS (B2U054; by sequence model)
- Shigella boydii serotype 4 (strain Sb227): luxS (Q31X57; by sequence model)
- Shigella dysenteriae serotype 1 (strain Sd197): luxS (Q32CN6; by sequence model)
- Shigella flexneri: luxS (Q83JZ4; by sequence model)
- Shigella flexneri serotype 5b (strain 8401): luxS (Q0T1B8; by sequence model)
- Shigella sonnei (strain Ss046): luxS (Q3YYH1; by sequence model)
- Shouchella clausii (strain KSM-K16) (Alkalihalobacillus clausii): luxS (Q5WDW1; by sequence model)
- Sodalis glossinidius (strain morsitans): luxS (Q2NVK8; by sequence model)
- Staphylococcus aureus (strain COL): luxS (Q5HE66; by sequence model)
- Staphylococcus aureus (strain JH1): luxS (A6U3L9; by sequence model)
- Staphylococcus aureus (strain JH9): luxS (A5IUS9; by sequence model)
- Staphylococcus aureus (strain MRSA252): luxS (Q6GEU1; by sequence model)
- Staphylococcus aureus (strain MSSA476): luxS (Q6G7H6; by sequence model)
- Staphylococcus aureus (strain MW2): luxS (P65331; by sequence model)
- Staphylococcus aureus (strain Mu3 / ATCC 700698): luxS (A7X4Y8; by sequence model)
- Staphylococcus aureus (strain Mu50 / ATCC 700699): luxS (P65329; by sequence model)
- Staphylococcus aureus (strain N315): luxS (P65330; by sequence model)
- Staphylococcus aureus (strain NCTC 8325 / PS 47): luxS (Q2FWC3; by sequence model)
- Staphylococcus aureus (strain Newman): luxS (A6QIX8; by sequence model)
- Staphylococcus aureus (strain USA300 / TCH1516): luxS (A8YYA0; by sequence model)
- Staphylococcus aureus (strain USA300): luxS (Q2FEZ4; by sequence model)
- Staphylococcus aureus (strain bovine RF122 / ET3-1): luxS (Q2YUL9; by sequence model)
- Staphylococcus carnosus (strain TM300): luxS (B9DMC0; by sequence model)
- Staphylococcus epidermidis (strain ATCC 12228 / FDA PCI 1200): luxS (Q8CNI0; by sequence model)
- Staphylococcus epidermidis (strain ATCC 35984 / DSM 28319 / BCRC 17069 / CCUG 31568 / BM 3577 / RP62A): luxS (Q5HM88; by sequence model)
- Staphylococcus haemolyticus (strain JCSC1435): luxS (Q4L815; by sequence model)
- Staphylococcus saprophyticus subsp. saprophyticus (strain ATCC 15305 / DSM 20229 / NCIMB 8711 / NCTC 7292 / S-41): luxS (Q49Z80; by sequence model)
- Streptococcus agalactiae serotype III (strain NEM316): luxS (P65332; by sequence model)
- Streptococcus agalactiae serotype Ia (strain ATCC 27591 / A909 / CDC SS700): luxS (Q3K375; by sequence model)
- Streptococcus agalactiae serotype V (strain ATCC BAA-611 / 2603 V/R): luxS (P65333; by sequence model)
- Streptococcus equi subsp. equi (strain 4047): luxS (C0M785; by sequence model)
- Streptococcus equi subsp. zooepidemicus (strain H70): luxS (C0MH25; by sequence model)
- Streptococcus gordonii (strain Challis / ATCC 35105 / BCRC 15272 / CH1 / DL1 / V288): luxS (Q8KQK6; by sequence model)
- Streptococcus mutans serotype c (strain ATCC 700610 / UA159): luxS (Q8DVK8; by sequence model)
- Streptococcus pneumoniae (strain 70585): luxS (C1CBB9; by sequence model)
- Streptococcus pneumoniae (strain ATCC 700669 / Spain 23F-1): luxS (B8ZL57; by sequence model)
- Streptococcus pneumoniae (strain ATCC BAA-255 / R6): luxS (P65335)
- Streptococcus pneumoniae (strain CGSP14): luxS (B2ISQ8; by sequence model)
- Streptococcus pneumoniae (strain Hungary19A-6): luxS (B1I959; by sequence model)
- Streptococcus pneumoniae (strain JJA): luxS (C1CCB3; by sequence model)
- Streptococcus pneumoniae (strain P1031): luxS (C1CIK5; by sequence model)
- Streptococcus pneumoniae (strain Taiwan19F-14): luxS (C1CPL5; by sequence model)
- Streptococcus pneumoniae serotype 19F (strain G54): luxS (B5E784; by sequence model)
- Streptococcus pneumoniae serotype 2 (strain D39 / NCTC 7466): luxS (Q04MC2; by sequence model)
- Streptococcus pneumoniae serotype 4 (strain ATCC BAA-334 / TIGR4): luxS (P65334)
- Streptococcus pyogenes: luxS (P0C0C7)
- Streptococcus pyogenes serotype M1: luxS (P0C0C8)
- Streptococcus pyogenes serotype M12 (strain MGAS2096): luxS (Q1JAI5; by sequence model)
- Streptococcus pyogenes serotype M12 (strain MGAS9429): luxS (Q1JKN7; by sequence model)
- Streptococcus pyogenes serotype M18 (strain MGAS8232): luxS (P0A3P9)
- Streptococcus pyogenes serotype M2 (strain MGAS10270): luxS (Q1JFM8; by sequence model)
- Streptococcus pyogenes serotype M28 (strain MGAS6180): luxS (Q48S10; by sequence model)
- Streptococcus pyogenes serotype M3 (strain ATCC BAA-595 / MGAS315): luxS (P0DC26)
- Streptococcus pyogenes serotype M3 (strain SSI-1): luxS (P0DC27)
- Streptococcus pyogenes serotype M4 (strain MGAS10750): luxS (Q1J5H8; by sequence model)
- Streptococcus pyogenes serotype M49 (strain NZ131): luxS (B5XMJ4; by sequence model)
- Streptococcus pyogenes serotype M5 (strain Manfredo): luxS (A2RD59; by sequence model)
- Streptococcus pyogenes serotype M6 (strain ATCC BAA-946 / MGAS10394): luxS (Q5XAN3; by sequence model)
- Streptococcus sanguinis (strain SK36): luxS (A3CPX9; by sequence model)
- Streptococcus suis (strain 05ZYH33): luxS (A4VTE8; by sequence model)
- Streptococcus suis (strain 98HAH33): luxS (A4VZM6; by sequence model)
- Streptococcus thermophilus (strain ATCC BAA-250 / LMG 18311): luxS (Q5M5R0; by sequence model)
- Streptococcus thermophilus (strain ATCC BAA-491 / LMD-9): luxS (Q03M44; by sequence model)
- Streptococcus thermophilus (strain CNRZ 1066): luxS (Q5M173; by sequence model)
- Streptococcus uberis (strain ATCC BAA-854 / 0140J): luxS (B9DV56; by sequence model)
- Sulfurimonas denitrificans (strain ATCC 33889 / DSM 1251) (Thiomicrospira denitrificans (strain ATCC 33889 / DSM 1251)): luxS (Q30P69; by sequence model)
- Sulfurovum sp. (strain NBC37-1): luxS (A6Q6Q3; by sequence model)
- Thermus thermophilus (strain ATCC 27634 / DSM 579 / HB8): luxS (Q5SI29; by sequence model)
- Thermus thermophilus (strain ATCC BAA-163 / DSM 7039 / HB27): luxS (Q72IE6; by sequence model)
- Tolumonas auensis (strain DSM 9187 / NBRC 110442 / TA 4): luxS (C4LCK3; by sequence model)
- Vibrio alginolyticus: luxS (Q6TP45; by sequence model)
- Vibrio atlanticus (strain LGP32) (Vibrio splendidus (strain Mel32)): luxS (B7VK33; by sequence model)
- Vibrio campbellii (strain ATCC BAA-1116): luxS (Q9Z5X1)
- Vibrio cholerae serotype O1 (strain ATCC 39315 / El Tor Inaba N16961): luxS (Q9KUG4; by sequence model)
- Vibrio cholerae serotype O1 (strain ATCC 39541 / Classical Ogawa 395 / O395): luxS (A5F9A3; by sequence model)
- Vibrio cholerae serotype O1 (strain M66-2): luxS (C3LS47; by sequence model)
- Vibrio parahaemolyticus serotype O3:K6 (strain RIMD 2210633): luxS (Q87LS4; by sequence model)
- Vibrio vulnificus (strain CMCP6): luxS (Q9AHK1; by sequence model)
- Vibrio vulnificus (strain YJ016): luxS (Q7MHS7; by sequence model)
- Wolinella succinogenes (strain ATCC 29543 / DSM 1740 / CCUG 13145 / JCM 31913 / LMG 7466 / NCTC 11488 / FDC 602W) (Vibrio succinogenes): luxS (Q7MQP3; by sequence model)
- Yersinia enterocolitica serotype O:8 / biotype 1B (strain NCTC 13174 / 8081): luxS (A1JK16; by sequence model)
- Yersinia pestis: luxS (Q8ZBU3; by sequence model)
- Yersinia pestis (strain Pestoides F): luxS (A4TQ57; by sequence model)
- Yersinia pestis bv. Antiqua (strain Angola): luxS (A9R0V3; by sequence model)
- Yersinia pestis bv. Antiqua (strain Antiqua): luxS (Q1C416; by sequence model)
- Yersinia pestis bv. Antiqua (strain Nepal516): luxS (Q1CLK4; by sequence model)
- Yersinia pseudotuberculosis serotype I (strain IP32953): luxS (Q66E63; by sequence model)
- Yersinia pseudotuberculosis serotype IB (strain PB1/+): luxS (B2K5Y4; by sequence model)
- Yersinia pseudotuberculosis serotype O:1b (strain IP 31758): luxS (A7FLR2; by sequence model)
- Yersinia pseudotuberculosis serotype O:3 (strain YPIII): luxS (B1JJ95; by sequence model)

Literature: PMID:12705835, PMID:11544353

Enzyme classification: EC 4.4.1.21, S-ribosylhomocysteine lyase
Gene Ontology function: GO:0043768 S-ribosylhomocysteine lyase activity
Cross-references: EcoCyc RIBOSYLHOMOCYSTEINASE-RXN; MetaCyc RIBOSYLHOMOCYSTEINASE-RXN; KEGG R01291
Rhea entry RHEA:17753.
